Regulon: GcvA regulon
Organism: Shewanella denitrificans OS217
Source: RegPrecise 3
Regulator type: Transcription factor
Regulation mode: activator (repressor)
Size: 8 genes in 4 operons
Method: comparative genomics reconstruction; positions are relative to the first gene's start codon
Biological process: Glycine metabolism
Effector: Glycine
Regulator family: LysR
Regulator locus tag: Sden_2565
Regulog: GcvA - Shewanellaceae

Regulated operons:
- sdaA. Site: ATAAGAAAAACTAAT at -208 (score 5.2). Genes: sdaA (Sden_1946): L-serine dehydratase 1 (EC 4.3.1.17).
- gcvT-gcvH-gcvP. Site: ATTAGTAAAACTAAT at -142 (score 5.6). Genes: gcvT (Sden_0833): Aminomethyltransferase (glycine cleavage system T protein) (EC 2.1.2.10); gcvH (Sden_0834): Glycine cleavage system H protein; gcvP (Sden_0835): Glycine dehydrogenase [decarboxylating] (glycine cleavage system P protein) (EC 1.4.4.2).
- gcvA-Sden_2564. Site: ATTAGAAAAACTTAT at -54 (score 5.2). Genes: gcvA (Sden_2565): Glycine cleavage system transcriptional activator GcvA; Sden_2564: Predicted hydrolase of the alpha/beta-hydrolase fold.
- kbl-tdh. Site: ATTAGAATTTCTAAT at -140 (score 5.7). Genes: kbl (Sden_3615): 2-amino-3-ketobutyrate coenzyme A ligase (EC 2.3.1.29); tdh (Sden_3616): L-threonine 3-dehydrogenase (EC 1.1.1.103).
